Text mining of the figure suggests these Homo sapiens genes: MTOR, EGF, IGF1
Text mining of the figure suggests these Mus musculus genes: Mtor, Egf, Gh, Hif1a

Caption: Metabolic link between diabetes and cancer. (→), activation; (┬), inhibition; IR, insulin receptor; IGF-R, insulin-like growth factor receptor; PI3K, phosphoinositide 3-kinase; AKT, protein kinase B; mTOR, rapamycin signaling pathway; GH, growth hormone; IGF-1, insulin-like growth factor 1; HIF-α, hypoxia-inducible factor-1α; GLUT, glucose receptor; PKC-α, protein kinase C; PPAR, peroxisome proliferator-activated receptor; EGF, epithelial growth factor; PDH, prolyl hydroxylase; NADPH, nicotinamide adenine dinucleotide phosphate; ETM, epithelial to mesenchymal trasition; ROS, reactive oxygen species; SOD, superoxide dismutase. Created using Biorender software.
Paper: Diabetes and Cancer: Metabolic Association, Therapeutic Challenges, and the Role of Natural Products. Wamidh H. Talib, et al. Molecules. 2021 Apr;26(8):2179. PMC8070467, F2
Pathway figure: Metabolic link between diabetes and cancer
